FKBP51-Mediated Pathways in Alzheimer's PathogenesisA: Regulation of SA by FKBP51 and SKA2
FKBP5/FKBP51-mediated signaling pathways in neuropsychiatric diseases: Insights for biomarker development and targeted therapies. Yinglong Liu, et al. Neurobiol Stress. 2025 Nov;39(NA). PMC12489926, F5

FKBP51-Mediated Pathways in Alzheimer's PathogenesisA: Regulation of SA by FKBP51 and SKA2. The SA pathway involves TRIM16/SEC22B-mediated cargo (e.g., IL-1β) delivery to LC3B + autophagosomes. SEC22B (R-SNARE) then drives fusion with the plasma membrane by assembling with Q-SNAREs SNAP23/29 (Qbc) and STX3/4 (Qa), enabling extracellular cargo release. FKBP51 facilitates SA by promoting TRIM16-SEC22B complex stability and SNARE complex assembly, enhancing fusion efficiency (positive regulator). Conversely, SKA2 suppresses SA by inhibiting SNARE complex formation during fusion, acting as a gatekeeper (negative regulator).B: FKBP51/HSP90 Complex Drives Pathogenic Tau Processing. Tau binding by the FKBP51/HSP90 complex orders tau and inhibits 20S proteasomal degradation, resulting in the accumulation of neurotoxic tau oligomers

Possible Homo sapiens genes, matched automatically to the figure's text: STX3, STX4, SNAP23, SNAP29, SKA2
